Candidate Homo sapiens genes, from OCR of the figure and alias matching: IL4, STAT6, SIRT1, FAS, PDK1, MTOR

Caption: Transcriptional signature of Leishmania infected macrophage. Dotted arrows represent pathways not validated in Leishmania infected macrophages. Straight arrows represent pathways validated in Leishmania infected macrophages. FAS, Fatty Acid Synthesis; FAO, Fatty Acid Oxydation; PGE, Prostaglandine E; PPP, Pentose Phosphate Pathway; OXPHOS, Oxidative Phosphorylation. Created with BioRender.com.
Paper: Transcription Factors Interplay Orchestrates the Immune-Metabolic Response of Leishmania Infected Macrophages. Haifa Bichiou, et al. Front Cell Infect Microbiol. 2021;11:660415. PMC8058464, F1
Pathway figure: Transcriptional signature of Leishmania infected macrophage
